Complex: Survivin homodimer complex
Organism: Homo sapiens
Complex Portal accession: CPX-111
Also called: Baculoviral IAP repeat-containing protein 5 complex
Assembly: Homodimer

An anti-apoptotic pre-assembly complex that provides one protomer to the chromosomal passenger complex (CPC). Survivin cycles through alternating monomer-dimer states that are capably of diverse functions.

Properties: Forms a bow tie-shaped dimer in solution. Dimer interface 532 A^2. Each monomer has a long C-terminal helix.

Gene Ontology: survivin homodimer complex (GO:1990713); negative regulation of apoptotic process (GO:0043066); zinc ion binding (GO:0008270)

Components:
BIRC5 (Baculoviral IAP repeat-containing protein 5, UniProt O15392), 2 copies

Disease: Overexpressed in many solid tumors.
PDB structures: 3uii, 4a0i, 3uik, 3uig, 3uij, 4a0j, 3uef, 6sho, 1xox, 3ued, 3uee, 1e31, 1f3h, 3uei, 3ueg, 3ueh, 3uih
Evidence: physical interaction evidence used in manual assertion (ECO:0000353); intact:EBI-979112